Disease: Cole disease
KEGG disease H01394
Category: Congenital malformation

Cole disease is a rare autosomal-dominant disorder characterized by congenital or early-onset punctate keratoderma associated with irregularly shaped hypopigmented macules, which are typically found over the arms and legs, but not the trunk or acral regions. Mutations in ENPP1, encoding ectonucleotide pyrophosphatase/phosphodiesterase 1 (ENPP1), are associated with Cole disease. ENPP1 catalyzes the hydrolysis of ATP to AMP and generates extracellular inorganic pyrophosphate.

Genes
- ENPP1 (ectonucleotide pyrophosphatase/phosphodiesterase 1)

Pathways
- Purine metabolism (hsa00230)
- Starch and sucrose metabolism (hsa00500)
- Riboflavin metabolism (hsa00740)
- Nicotinate and nicotinamide metabolism (hsa00760)
- Pantothenate and CoA biosynthesis (hsa00770)

Classification
- Human diseases in ICD-11 classification > 14 Diseases of the skin > Genetic and developmental disorders affecting the skin > EC20  Genetic disorders of keratinisation

Cross-references
- ICD-11: EC20.Y
- OMIM: 615522

References
- Eytan O et al. Cole Disease Results from Mutations in ENPP1. Am J Hum Genet 93:752-7 (2013) doi:10.1016/j.ajhg.2013.08.007
- Moore MM et al. Cole disease: guttate hypopigmentation and punctate palmoplantar keratoderma. Arch Dermatol 145:495-7 (2009) doi:10.1001/archdermatol.2009.54
